# MYB106 regulon

Organism: Arabidopsis thaliana
Source: ATRM (Arabidopsis Transcriptional Regulatory Map)

Repressed targets (1):
- AN (AT1G01510), NAD(P)-binding Rossmann-fold superfamily protein: PMID 19648171

Regulator gene: AT3G01140, myb domain protein 106
